Reaction: H2O + O2 + Spermine <-> H2O2 + 1,3-Diaminopropane + N-(3-Aminopropyl)-4-aminobutanal (SABIO-RK)
Rhea Reaction: 25827
MetaCyc Reaction: RXN-6421

Hordeum vulgare: polyamine oxidase (propane-1,3-diamine-forming) (EC 1.5.3.14), bpao2 (Q93WC0). Source: A barley polyamine oxidase isoform with distinct structural features and subcellular localization (PMID 11432750).
  Spermine + O2 + H2O => 1,3-Diaminopropane + N-(3-Aminopropyl)-4-aminobutanal + H2O2; tissue shoot; rate law Michaelis-Menten; pH 5.5, 30 °C; Km(Spermine) 4.8e-06 ± 3.84e-07 M, Vmax 0.0015 ± 0.00012 mol s^-1 g^-1
Zea mays: polyamine oxidase (propane-1,3-diamine-forming) (EC 1.5.3.14), MPAO1 (O64411), Q9FXZ9. Source: A barley polyamine oxidase isoform with distinct structural features and subcellular localization (PMID 11432750).
  H2O + Spermine + O2 => H2O2 + N-(3-Aminopropyl)-4-aminobutanal + 1,3-Diaminopropane; tissue shoot; rate law Michaelis-Menten; pH 5.5, 30 °C; Vmax 0.0013 ± 0.000104 mol s^-1 g^-1, Km(Spermine) 1.3e-05 ± 1.04e-06 M
Zea mays: polyamine oxidase (propane-1,3-diamine-forming) (EC 1.5.3.14), Q9FXZ9, MPAO1 (O64411). Source: A barley polyamine oxidase isoform with distinct structural features and subcellular localization (PMID 11432750).
  Spermine + H2O + O2 => H2O2 + 1,3-Diaminopropane + N-(3-Aminopropyl)-4-aminobutanal; tissue shoot; rate law Michaelis-Menten; pH 6.5, 30 °C; Vmax 0.002 ± 0.00016 mol s^-1 g^-1, Km(Spermine) 2.7e-05 ± 2.16e-06 M